CPT1A: innate immunity interactions
Curated in InnateDB. Organism: Homo sapiens.

- RNF2 interacts with CPT1A (physical association). anti bait coimmunoprecipitation, epithelial cell, prostate gland, PMID 24457600; affinity chromatography technology, PMID 24457600